USP30
Organism: Homo sapiens
Identifier: Q70CQ3
Protein name: Ubiquitin carboxyl-terminal hydrolase 30

Regulation collected from pathway and interaction resources:
Binding partners, no direction known: UBA52 [DIP, HINT; PMID 24896179, 25621951]; UBB [DIP, HINT; PMID 24896179, 25621951, 28945249]; UBC [BioGRID, DIP, HINT; PMID 28945247, 32484330, 24896179, 25621951, 25527291, 29576527, 34129829]

Intercellular roles and location: intracellular, transmembrane, transmembrane predicted